Pathway figure: Phenylpropane lignin biosynthesis pathway in Arabidopsis
Paper: MYB Transcription Factors and Its Regulation in Secondary Cell Wall Formation and Lignin Biosynthesis during Xylem Development. Ruixue Xiao, et al. Int J Mol Sci. 2021 Apr;22(7):3560. PMC8037110, F2
Automatic matches of the figure's words to Homo sapiens gene names (unchecked): COMT, CAD

Caption: Phenylpropane lignin biosynthesis pathway in Arabidopsis. In this model, MYB transcription factors control the expression of genes in the lignin synthesis pathway. MYB58 and MYB63, MYB4 can activate/inhibit almost all the enzymes in the lignin synthesis pathway, respectively. All TFs appear to be in ovals in the figure. Solid arrows and flat-headed arrows represent positive and negative transcriptional regulation between transcription factors and enzymes, respectively. The other solid arrows represent the direction of the regulatory network. Note: PAL, phenylalanine ammonia lyase; 4CL, 4-coumarate-CoA ligase; C4H, cinnamate 4-hydroxylase; CCR, cinnamyl-CoA reductase; CAD, cinnamyl alcohol dehydrogenase; C3H, p-coumaric acid 3-hydroxylase; COMT, catechol-O-methyltransferase; F5H, ferulic acid 5-hydroxylase; POX, peroxidase; LAC, laccase.
